Organism: Escherichia coli K-12
EC: 4.2.1.59; 5.3.3.14
Copies in the complex: 2

## Reactions catalysed
an (R)-3-hydroxydecanoyl-[acp]  => Water + a trans-Δ2-decenoyl-[acp] 
a trans-Δ2-decenoyl-[acp]  => cis-Δ3-decenoyl-ACP
(3R)-3-Hydroxyacyl-[acyl-carrier protein]  => Water +  trans-2-enoyl-[acyl-carrier protein]

## Function
Involved in catalytic activity. Necessary for the introduction of cis unsaturation into fatty acids. Catalyzed the dehydration of (3R)-3-hydroxydecanoyl- ACP to E-(2)-decenoyl-ACP and then its isomerization to Z-(3)- decenoyl-ACP.

Enzyme or complex: 3-hydroxydecanoyl-[acp] dehydrase (3-hydroxydecanoyl-[acyl-carrier-protein] dehydratase, fabA, UniProt P0A6Q3)